Pathway figure: Receptor Tyrosine Kinases and Their Signaling Pathways as Therapeutic Targets of Curcumin in Cancer
Paper: Receptor Tyrosine Kinases and Their Signaling Pathways as Therapeutic Targets of Curcumin in Cancer. Sareshma Sudhesh Dev, et al. Front Pharmacol. 2021;12:772510. PMC8634471, F2
Text mining of the figure suggests these Homo sapiens genes: EGFR, TLR4, MT-CO2, GSK3B, IGF1R, PTEN

Caption: Overview of curcumin-inhibition of RTKs and downstream MAPK, PI3K/Akt, JAK/STAT, and NF-κB pathway components. Abbreviations: RTK: Receptor tyrosine kinase; CUR: Curcumin, EGFR: Epidermal growth factor receptor, TLR4: Toll-like receptor 4, c-MET: Mesenchymal epithelial transition factor/Hepatocyte growth factor receptor; FGFR: Fibroblast growth factor receptor; IGF-1R: The insulin-like growth factor 1 receptor; PDGFR: Platelet-derived growth factor receptor; VEGFR: Vascular endothelial growth factor receptor; TKD: Tyrosine kinase domain; Rac: Ras-related C3 botulinum toxin substrate; ASK1: Apoptosis signal-regulating kinase 1; C/EBPα: CCAAT/enhancer-binding protein alpha; JNK: c-Jun N-terminal kinases; AP-1: Activator protein 1; Ras: Rat sarcoma virus protein; Raf: Rapidly accelerated fibrosarcoma protein; MEK: Mitogen-activated protein kinase kinase; ERK: Extracellular signal-regulated kinase; PPARγ: Peroxisome proliferator-activated receptor γ; COX2: Cyclooxygenase-2; PI3K: Phosphoinositide 3-kinase; PTEN: Phosphatase and tensin homolog; Akt: Ak strain transforming; IKK: Inhibitor of nuclear factor kappa B kinase; NF-κB: nuclear factor kappa-light-chain-enhancer of activated B cells; FOXO: Forkhead box transcription factors; GSK3B: Glycogen synthase kinase 3 beta; Mtorc1: Mechanistic target of rapamycin complex 1; 4EBP1: Eukaryotic translation initiation factor 4E (eIF4E)-binding protein 1; S6K: Ribosomal protein S6 kinase; HIF-α: Hypoxia-inducible factor alpha; JAK: Janus kinase; STAT: Signal transducer and activator of transcription. Created with BioRender.com.
